Clonidine
organism not stated, Comparative Toxicogenomics Database, MeSH D003000

Clonidine results in decreased secretion of protein:
- NPY (PMID 2455193)

Clonidine results in increased expression of protein:
- NPY (PMID 2455193)

Interactions in context:
- Clonidine binds to and results in increased activity of ADRA2A protein (PMID 14656453, 28115640)

Effects on cell and tissue processes:
- Clonidine results in increased autophagy (PMID 18391949)
